Caption: Schematic model for chemotherapy-induced oocyte death via the TAp63 signaling pathway. Cisplatin treatment causes DNA damage in oocytes and induces a surveillance factor, Chk2, followed by activation of NOXA, PUMA, and TAp73. Therefore, DNA-damaged oocytes undergo programmed cell death. However, imatinib and S1P rescue these DNA-damaged oocytes via inactivation of the TAp63 signaling pathway. Black arrow: activation; red T bar: suppression.
Paper: Melatonin and Fertoprotective Adjuvants: Prevention against Premature Ovarian Failure during Chemotherapy. Hoon Jang, et al. Int J Mol Sci. 2017 Jun;18(6):1221. PMC5486044, F1
Pathway figure: Schematic model for chemotherapy-induced oocyte death via the TAp63 signaling pathway
